ModelSEED biochemistry: compounds

9,10-dihydroxyoctadeca-12,15-dienoate (cpd23734): formula C18H31O4, charge -1, mass 312.0; SMILES CC/C=C\C/C=C\CC(O)C(O)CCCCCCCC(=O)[O-]; InChIKey QRHSEDZBZMZPOA-ZJSQCTGTSA-M; synonyms (12Z,15Z)-9,10-dihydroxyoctadeca-12,15-dienoate; (12Z,15Z)-9,10-dihydroxyoctadeca-12,15-dienoic acid; 9,10-DiHODE; 9,10-dihydroxyoctadeca-12,15-dienoic acid; MetaCyc CPD-13094; reaction: H2O + 9,10-epoxyoctadeca-12,15-dienoate <=> 9,10-dihydroxyoctadeca-12,15-dienoate (rxn22461)
(-)-cis-permethrin (cpd23742): formula C21H20Cl2O3, charge 0, mass 390.0; SMILES CC1(C)[C@H](C(=O)OCc2cccc(Oc3ccccc3)c2)[C@@H]1C=C(Cl)Cl; InChIKey RLLPVAHGXHCWKJ-HKUYNNGSSA-N; synonyms (1S,3S)-cis-permethrin; cis-permethrin; MetaCyc CPD-13115
p-nitrophenyl caproate (cpd23743): formula C12H15NO4, charge 0, mass 237.0; SMILES CCCCCC(=O)Oc1ccc([N+](=O)[O-])cc1; InChIKey OLRXUEYZKCCEKK-UHFFFAOYSA-N; synonyms 4-nitrophenyl caproate; 4-nitrophenyl hexanoate; p-nitrophenyl hexanoate; MetaCyc CPD-13117
6-deoxy-D-glucosone (cpd23748): formula C6H10O5, charge 0, mass 162.0; SMILES C[C@@H](O)[C@@H](O)[C@H](O)C(=O)C=O; InChIKey JMKYUOVNRCMPDL-UYFOZJQFSA-N; MetaCyc CPD-13130
3-keto-1,5-anhydro-D-fructose (cpd23749): formula C6H8O5, charge 0, mass 160.0; SMILES O=C1CO[C@H](CO)[C@@H](O)C1=O; InChIKey TWCWUQMIUSOTJY-INEUFUBQSA-N; MetaCyc CPD-13131
diiron (cpd23750): synonyms binuclear non-heme iron cluster; non-heme diiron center; non-heme diiron cluster; MetaCyc CPD-13142
4-nitrosobenzoate (cpd23751): formula C7H4NO3, charge -1, mass 151.0; SMILES O=Nc1ccc(C(=O)[O-])cc1; InChIKey CYTWMXYLKADNKE-UHFFFAOYSA-M; synonyms 4-nitrosobenzoic acid; p-nitrosobenzoate; p-nitrosobenzoic acid; MetaCyc CPD-13143
4,4'-diapolycopen-4,4'-dioic acid glycosyl diester (cpd23753): formula C30H34O4R2, charge 0; SMILES *OC(=O)/C(C)=C/C=C/C(C)=C/C=C/C(C)=C/C=C/C=C(C)/C=C/C=C(C)/C=C/C=C(\C)C(=O)O*; synonyms 4,4'-diapolycopenedioate glycosyl diester; MetaCyc CPD-13152; reaction: 4,4'-diapolycopen-4,4'-dioic acid <=> 4,4'-diapolycopen-4,4'-dioic acid glycosyl diester (rxn22720)
1,2-epoxy phytoene (cpd23754): formula C40H64O, charge 0, mass 560.0; SMILES CC(C)=CCC/C(C)=C/CC/C(C)=C/CC/C(C)=C/C=C/C=C(\C)CC/C=C(\C)CC/C=C(\C)CCC1OC1(C)C; InChIKey BCPVRLMAESAYCE-PTJVDYMASA-N; MetaCyc CPD-13153
CMP-legionaminate (cpd23764): formula C22H32N5O15P, charge -2, mass 639.0; SMILES CC(=O)N[C@@H]([C@@H]1O[C@](OP(=O)([O-])OC[C@H]2O[C@@H](n3ccc(N)nc3=O)[C@H](O)[C@@H]2O)(C(=O)[O-])C[C@H](O)[C@H]1NC(C)=O)[C@@H](C)O; InChIKey XTZJKGIMUFZFBV-QBAABWDMSA-L; synonyms CMP-N,N'-diacetyllegionaminate; CMP-N,N'-diacetyllegionaminic acid; CMP-N,N-diacetyllegionaminate; CMP-legionaminic acid; cytidine 5'-(5,7-diacetamido-3,5,7,9-tetradeoxy-D-glycero-beta-D-galacto-non-2-ulopyranosylonate monophosphate); KEGG C20419; MetaCyc CPD-13167; ChEBI 68670; reaction: CTP + 5,7-diacetamido-3,5,7,9-tetradeoxy-D-glycero-D-galacto-nonulopyranosonic acid => PPi + CMP-legionaminate (rxn22648)
(3S,5R,10S,12R,14R,15S,16S)-3,5,10,14,15-pentahydroxy-12,16-dimethylicosan-2-one (cpd23770): formula C22H44O6, charge 0, mass 404.0; SMILES CCCC[C@@H](C)[C@@H](O)[C@@H](O)C[C@@H](C)C[C@H](O)CCCC[C@@H](O)C[C@H](O)C(C)=O; InChIKey NYWGYGGFNSPMLY-GXKXQWPPSA-N; synonyms (3S,5R,10R,12S,14S,15R,16R)-3,5,10,14,15-pentahydroxy-12,16-dimethyleicosan-2-one; (3S,5R,10R,12S,14S,15R,16R)-3,5,10,14,15-pentahydroxy-12,16-dimethylicosan-2-one; MetaCyc CPD-13184; ChEBI 133941; reaction: Pyruvate + Aminopentol <=> L-Alanine + (3S,5R,10S,12R,14R,15S,16S)-3,5,10,14,15-pentahydroxy-12,16-dimethylicosan-2-one (rxn22728)
4-nitrophenyl-beta-D-cellobioside (cpd23772): formula C18H25NO13, charge 0, mass 463.0; SMILES O=[N+]([O-])c1ccc(O[C@@H]2O[C@H](CO)[C@@H](O[C@@H]3O[C@H](CO)[C@@H](O)[C@H](O)[C@H]3O)[C@H](O)[C@H]2O)cc1; InChIKey IAYJZWFYUSNIPN-KFRZSCGFSA-N; synonyms p-nitrophenyl-beta-D-cellobioside; MetaCyc CPD-13199
Avicel (cpd23773): formula C24H40O19R2, charge 0; SMILES *[C@H]1[C@H](O)[C@@H](O)[C@H](O[C@H]2[C@H](O)[C@@H](O)[C@H](O[C@H]3[C@H](O)[C@@H](O)[C@H](O[C@H]4[C@H](O)[C@@H](O)[C@H](*)O[C@@H]4CO)O[C@@H]3CO)O[C@@H]2CO)O[C@@H]1CO; MetaCyc CPD-13204
barley beta-glucan (cpd23774): MetaCyc CPD-13207
acid-swollen cellulose (cpd23775): MetaCyc CPD-13208
4-nitrophenyl-beta-D-xylopyranoside (cpd23776): formula C11H13NO7, charge 0, mass 271.0; SMILES O=[N+]([O-])c1ccc(O[C@@H]2OC[C@@H](O)[C@H](O)[C@H]2O)cc1; InChIKey MLJYKRYCCUGBBV-YTWAJWBKSA-N; synonyms p-nitrophenyl-xyloside; p-nitrophenyl-beta-D-xylopyranoside; MetaCyc CPD-13210
4-nitrophenyl-beta-D-glucopyranoside (cpd23777): formula C12H15NO8, charge 0, mass 301.0; SMILES O=[N+]([O-])c1ccc(O[C@@H]2O[C@H](CO)[C@@H](O)[C@H](O)[C@H]2O)cc1; InChIKey IFBHRQDFSNCLOZ-RMPHRYRLSA-N; synonyms 4-nitrophenyl-beta-D-glucoside; p-nitrophenyl-beta-D-glucopyranoside; p-nitrophenyl-beta-D-glucoside; pNPG; pNPbetaGlu; MetaCyc CPD-13211; reaction: H2O + 4-nitrophenyl-beta-D-glucopyranoside <=> D-Glucose + PNP (rxn47082)
4-methylumbeiliferyl-beta-D-cellobioside (cpd23778): formula C22H28O13, charge 0, mass 500.0; SMILES Cc1cc(=O)oc2cc(O[C@@H]3O[C@H](CO)[C@@H](O[C@@H]4O[C@H](CO)[C@@H](O)[C@H](O)[C@H]4O)[C@H](O)[C@H]3O)ccc12; InChIKey PRTGXBPFDYMIJH-MKQZUAMYSA-N; synonyms 4-methylumbelliferyl-beta-D-cellobioside; MUC; MetaCyc CPD-13212
4-nitrophenyl-beta-D-xylobioside (cpd23779): formula C16H21NO11, charge 0, mass 403.0; SMILES O=[N+]([O-])c1ccc(O[C@@H]2OC[C@@H](O[C@@H]3OC[C@@H](O)[C@H](O)[C@H]3O)[C@H](O)[C@H]2O)cc1; InChIKey LPCFVCUKBNKNBF-DDJMUGOQSA-N; synonyms p-nitrophenyl-beta-D-xylobioside; MetaCyc CPD-13214
1-penten-3-one (cpd23782): formula C5H8O, charge 0, mass 84.0; SMILES C=CC(=O)CC; InChIKey JLIDVCMBCGBIEY-UHFFFAOYSA-N; synonyms 1-pentene-3-one; 4-penten-3-one; C2H5COCH=CH2; FEMA 3382; ethyl vinyl ketone; ethylvinyl ketone; ethylvinylketone; pent-1-en-3-one; MetaCyc CPD-13218; ChEBI 89945; reaction: NADPH + H+ + 1-penten-3-one => NADP + 1-pentan-3-one (rxn22755)
1-pentan-3-one (cpd23783): formula C5H10O, charge 0, mass 86.0; SMILES CCC(=O)CC; InChIKey FDPIMTJIUBPUKL-UHFFFAOYSA-N; synonyms 3-pentanone; Ethyl propionyl; diethyl ketone; diethylcetone; dimethylacetone; ethyl ketone; pentan-3-one; MetaCyc CPD-13220; ChEBI 87755; reaction: NADPH + H+ + 1-penten-3-one => NADP + 1-pentan-3-one (rxn22755)
(E)-2-hexen-4-one (cpd23784): formula C6H10O, charge 0, mass 98.0; SMILES C/C=C/C(=O)CC; InChIKey FEWIGMWODIRUJM-HWKANZROSA-N; synonyms (4E)-4-hexen-3-one; (4E)-hex-4-en-3-one; (E)-2-hexene-4-one; (E)-4-hexen-3-one; (E)-hex-4-en-3-one; 4-hexen-3-one, (4E)-; trans-4-hexen-3-one; trans-4-hexene-3-one; MetaCyc CPD-13222; ChEBI 183229; reaction: NADPH + H+ + (E)-2-hexen-4-one => NADP + 3-hexanone (rxn22757)
4-nitrophenyl-chitobiose (cpd23786): formula C22H31N3O13, charge 0, mass 545.0; SMILES CC(=O)N[C@H]1[C@H](Oc2ccc([N+](=O)[O-])cc2)O[C@H](CO)[C@@H](O[C@@H]2O[C@H](CO)[C@@H](O)[C@H](O)[C@H]2NC(C)=O)[C@@H]1O; InChIKey HWBFEVWOQMUQIE-MVEDJEFUSA-N; synonyms p-nitrophenyl-chitobiose; pNP-chitobiose; MetaCyc CPD-13225
4-nitrophenyl-chitotriose (cpd23787): formula C30H44N4O18, charge 0, mass 748.0; SMILES CC(=O)N[C@H]1[C@H](Oc2ccc([N+](=O)[O-])cc2)O[C@H](CO)[C@@H](O[C@@H]2O[C@H](CO)[C@@H](O[C@@H]3O[C@H](CO)[C@@H](O)[C@H](O)[C@H]3NC(C)=O)[C@H](O)[C@H]2NC(C)=O)[C@@H]1O; InChIKey UWYYAJFSFHIFNY-WPSUWJFCSA-N; synonyms p-nitrophenyl-chitotriose; pNP-chitotriose; MetaCyc CPD-13226
4-nitrophenyl-beta-D-cellotrioside (cpd23792): formula C24H35NO18, charge 0, mass 625.0; SMILES O=[N+]([O-])c1ccc(O[C@@H]2O[C@H](CO)[C@@H](O[C@@H]3O[C@H](CO)[C@@H](O[C@@H]4O[C@H](CO)[C@@H](O)[C@H](O)[C@H]4O)[C@H](O)[C@H]3O)[C@H](O)[C@H]2O)cc1; InChIKey BETIRLUWOMCBBJ-ZENQEEDISA-N; synonyms p-nitrophenyl-beta-D-cellotrioside; MetaCyc CPD-13232
4-nitrophenyl-beta-D-cellotetraoside (cpd23793): formula C30H45NO23, charge 0, mass 787.0; SMILES O=[N+]([O-])c1ccc(O[C@@H]2O[C@H](CO)[C@@H](O[C@@H]3O[C@H](CO)[C@@H](O[C@@H]4O[C@H](CO)[C@@H](O[C@@H]5O[C@H](CO)[C@@H](O)[C@H](O)[C@H]5O)[C@H](O)[C@H]4O)[C@H](O)[C@H]3O)[C@H](O)[C@H]2O)cc1; InChIKey NPSLEEASXYBLOE-HGEVGGQQSA-N; synonyms p-nitrophenyl-beta-D-cellotetraoside; MetaCyc CPD-13233
4-nitrophenyl-beta-D-cellopentaoside (cpd23794): formula C36H55NO28, charge 0, mass 949.0; SMILES O=[N+]([O-])c1ccc(O[C@@H]2O[C@H](CO)[C@@H](O[C@@H]3O[C@H](CO)[C@@H](O[C@@H]4O[C@H](CO)[C@@H](O[C@@H]5O[C@H](CO)[C@@H](O[C@@H]6O[C@H](CO)[C@@H](O)[C@H](O)[C@H]6O)[C@H](O)[C@H]5O)[C@H](O)[C@H]4O)[C@H](O)[C@H]3O)[C@H](O)[C@H]2O)cc1; InChIKey YXGBAQKCCMQLGH-WCHBJHFZSA-N; synonyms p-nitrophenyl-beta-D-cellopentaoside; MetaCyc CPD-13234
soyasapogenol-2,3-dihydro-2,5-dihydroxy-6-methyl-4H-pyran-4-one (cpd23798): formula C36H56O6, charge 0, mass 584.0; SMILES CC1=C(O)C(=O)CC(OC2CC(C)(C)CC3C4=CCC5[C@@]6(C)CCC(O)[C@](C)(CO)C6CC[C@@]5(C)[C@]4(C)CC[C@@]23C)O1; InChIKey BYNMWRSQUIGRPW-KVMHCKHDSA-N; synonyms soyasapogenol-DDMP; MetaCyc CPD-13250
beta-homoleucine (cpd23799): formula C7H15NO2, charge 0, mass 145.0; SMILES CC(C)CC([NH3+])CC(=O)[O-]; InChIKey MLYMSIKVLAPCAK-UHFFFAOYSA-N; MetaCyc CPD-13259
4,6-CH3(COO-)C-D-Man-beta-(1->4)-GlcA-beta-(1->2)-D-Man-alpha-(1->3)-D-Glc-beta-(1->4)-D-Glc-alpha-1-diphospho-ditrans,octacis-undecaprenol (cpd23802): formula C88H138O35P2, charge -4, mass 1820.0; SMILES C/C=C(/C)CC/C=C(/C)CC/C=C(/C)CC/C=C(/C)CC/C=C(/C)CC/C=C(/C)CC/C=C(/C)CC/C=C(/C)CC/C=C(\C)CC/C=C(\C)CC/C=C(\C)COP(=O)([O-])OP(=O)([O-])O[C@H]1O[C@H](CO)[C@@H](O[C@@H]2O[C@H](CO)[C@@H](O)[C@H](O[C@H]3O[C@H](CO)[C@@H](O)[C@H](O)[C@@H]3O[C@@H]3O[C@H](C(=O)[O-])[C@@H](O[C@@H]4O[C@@H]5COC(C)(C(=O)[O-])O[C@H]5[C@H](O)[C@@H]4O)[C@H](O)[C@H]3O)[C@H]2O)[C@H](O)[C@H]1O; InChIKey UAHPPUFRFPMDJL-UDHJMYSOSA-J; synonyms pyruvoylated xanthan monomer; MetaCyc CPD-13262; reaction: Phosphoenolpyruvate + D-Man-beta-(1->4)-GlcA-beta-(1->2)-D-Man-alpha-(1->3)-D-Glc-beta-(1->4)-D-Glc-alpha-1-diphospho-ditrans,octacis-undecaprenol => Phosphate + 4,6-CH3(COO-)C-D-Man-beta-(1->4)-GlcA-beta-(1->2)-D-Man-alpha-(1->3)-D-Glc-beta-(1->4)-D-Glc-alpha-1-diphospho-ditrans,octacis-undecaprenol (rxn22778)
alpha-acoradiene (cpd23803): formula C15H24, charge 0, mass 204.0; SMILES C=C(C)[C@@H]1CC[C@@H](C)[C@]12CC=C(C)CC2; InChIKey DVBSKQAFCDJNSL-QLFBSQMISA-N; synonyms (-)-alpha-acoradiene; (1R,4S,5S)-1,8-dimethyl-4-(prop-1-en-2-yl)spiro[4.5]dec-7-ene; acoradiene; MetaCyc CPD-13268; ChEBI 172926; reaction: (2Z,6Z)-Farnesyl diphosphate => PPi + alpha-acoradiene (rxn56540)
4-epi-alpha-acoradiene (cpd23804): formula C15H24, charge 0, mass 204.0; SMILES C=C(C)[C@H]1CC[C@@H](C)[C@]12CC=C(C)CC2; InChIKey DVBSKQAFCDJNSL-RBSFLKMASA-N; MetaCyc CPD-13269
epi-alpha-bisabolol (cpd23805): formula C15H26O, charge 0, mass 222.0; SMILES CC(C)=CCCC(C)(O)[C@H]1CC=C(C)CC1; InChIKey RGZSQWQPBWRIAQ-GJZGRUSLSA-N; synonyms (+)-epi-alpha-Bisabolol; (+)-epi-alpha-bisabolol; (2S)-6-Methyl-2-[(1R)-4-methylcyclohex-3-en-1-yl]hept-5-en-2-ol; (2S)-6-methyl-2-[(1R)-4-methylcyclohex-3-en-1-yl]hept-5-en-2-ol; KEGG C20479; MetaCyc CPD-13270; ChEBI 68658; reaction: H2O + Farnesyldiphosphate => PPi + epi-alpha-bisabolol (rxn40120)
(-)-4-epieremophilene (cpd23806): formula C15H24, charge 0, mass 204.0; SMILES C=C(C)[C@@H]1CCC2=CCC[C@@H](C)[C@@]2(C)C1; InChIKey QEBNYNLSCGVZOH-UMVBOHGHSA-N; synonyms (3R,4aR,5R)-4a,5-dimethyl-3-(prop-1-en-2-yl)-1,2,3,4,4a,5,6,7-octahydronaphthalene; 4-epi-eremophilene; MetaCyc CPD-13271; ChEBI 142083; reaction: O2 + (-)-4-epieremophilene + reduced [NADPH--hemoprotein reductase] <=> H2O + H+ + 4-epi-eremophilene-2beta-ol + oxidized [NADPH--hemoprotein reductase] (rxn54338)
D:C-friedoolean-8-en-3beta-ol-29-oic acid (cpd23807): formula C30H47O3, charge -1, mass 456.0; SMILES CC1(C)[C@@H](O)CC[C@]2(C)C3=C(CC[C@@H]12)[C@@]1(C)CC[C@@]2(C)CC[C@](C)(C(=O)[O-])C[C@H]2[C@]1(C)CC3; InChIKey BHVJSLPLFOAMEV-UHIFYLTQSA-M; synonyms bryonolate; bryonolic acid; MetaCyc CPD-13275
tirucalla-7,24-diene-3beta-ol (cpd23808): formula C30H50O, charge 0, mass 426.0; SMILES CC(C)=CCC[C@H](C)C1CC[C@]2(C)C3=CC[C@H]4C(C)(C)[C@@H](O)CC[C@]4(C)C3CC[C@@]12C; InChIKey DICCPNLDOZNSML-ZVSNHUJDSA-N; MetaCyc CPD-13276; reaction: Squalene 2,3-oxide => tirucalla-7,24-diene-3beta-ol (rxn22780)